MNXR203912: reaction in the MetaNetX namespace

Reaction: PMF (MNXM01) [side 1] + 2-Hydroxy Carbamazepine Glucuronide (MNXM1560263) [side 1] = PMF (MNXM01) [side 2] + 2-Hydroxy Carbamazepine Glucuronide (MNXM1560263) [side 2]
Mass and charge balanced. Transport between compartments.
Compounds:
- PMF (MNXM01; mnx:PMF), H, charge 1, SMILES [H+]
- 2-Hydroxy Carbamazepine Glucuronide (MNXM1560263; vmhM:2oh_cbz_glc), C21H19N2O8, charge -1, SMILES [H]/N=C(/O)N1C2=CC=CC=C2C=CC2=CC(O[C@@H]3O[C@H](C(=O)[O-])[C@@H](O)[C@H](O)[C@H]3O)=CC=C21

The same reaction in each source database:
- VMH 2OH_CBZ_GLCt2: h [extracellular] + 2-Hydroxy Carbamazepine Glucuronide [extracellular] => h [cytosol] + 2-Hydroxy Carbamazepine Glucuronide [cytosol]
- VMH 2OH_CBZ_GLCt2pp: h [periplasm] + 2-Hydroxy Carbamazepine Glucuronide [periplasm] => h [cytosol] + 2-Hydroxy Carbamazepine Glucuronide [cytosol]
